A human gene variant entry

## Variations
- mutations; OmimVar: 125660

## Networks
- Cytoskeleton in muscle cells (nt06539)

## Diseases
- Dilated cardiomyopathy (H00294)
- Myofibrillar myopathies (H00595)
- Scapuloperoneal myopathy (H00656)

The variant described above: DES mutation
KEGG variant 1674v1, Homo sapiens
Type: Loss of function
Gene: DES  desmin isoform 1

## References
- Bar H et al. Conspicuous involvement of desmin tail mutations in diverse cardiac and skeletal myopathies. Hum Mutat 28:374-86 (2007) doi:10.1002/humu.20459
- Taylor MR et al. Prevalence of desmin mutations in dilated cardiomyopathy. Circulation 115:1244-51 (2007) doi:10.1161/CIRCULATIONAHA.106.646778
